Reaction: S-Adenosyl-L-methionine + N,N-Dimethylglycine <-> S-Adenosyl-L-homocysteine + Betaine (SABIO-RK)